Compound: gamma-Hydroxy-3-pyridinebutanoate
KEGG compound C19579

Properties:
* Formula: C9H11NO3
* Exact mass: 181.0739
* Mol weight: 181.19

Reactions:
* 5-(3-Pyridyl)-2-hydroxytetrahydrofuran <=> gamma-Hydroxy-3-pyridinebutanoate (R09439)
* 1-(3-Pyridinyl)-1,4-butanediol <=> gamma-Hydroxy-3-pyridinebutanoate (R09440)

Pathways:
* Metabolism of xenobiotics by cytochrome P450 (map00980)
* Chemical carcinogenesis - DNA adducts (map05204)

Cross-references:
* CAS: 15569-97-8
* PubChem: 124490251
* ChEBI: 82573
